ALG12 (SGD:S000005313)
Organism: Saccharomyces cerevisiae S288C
Type: Gene Ontology causal activity model

Annotated activities:
- ALG12 has alpha-1,6-mannosyltransferase activity [PMID 10336995]
- ALG12 acts in glycoprotein biosynthetic process [PMID 10336995]
- ALG12 acts in dolichol-linked oligosaccharide biosynthetic process [PMID 10336995]
Other statements:
- ALG12 (located in endoplasmic reticulum) [PMID 14562095]